Organism: Homo sapiens
Assembly: Homodimer

Components:
- CEBPD (CCAAT/enhancer-binding protein delta, UniProt P49716), 2 copies

Evidence: physical interaction evidence used in manual assertion (ECO:0000353); intact:EBI-10890783
References: PMID 23661758, PMID 28186491, PMID 20102225, PMID 24155666

Complex: bZIP transcription factor complex, CEBPD-CEBPD
Complex Portal accession: CPX-617
Also called: C/EBP delta dimer

Transcription factor complex which binds to a specific DNA consensus sequence to regulate transcription

Properties: Dimerization is mediated by the basic leucine-zipper (bZIP) 60-80 amino acid domain, consisting of a highly conserved DNA binding basic region and a more diversified leucine zipper dimerization region. The latter domain adopts an alpha helical structure where leucine, or leucine-like, side chains line up on the same side of the helix and interact with the alpha helix of the leucine zipper of the other family member to enable dimer formation. DNA binding specificity appears to be linked to low-affinity binding sites which guide transcription factors to their cognate target sites.

Gene Ontology: DNA-binding transcription factor activity, RNA polymerase II-specific (GO:0000981); regulation of transcription by RNA polymerase II (GO:0006357); RNA polymerase II transcription regulatory region sequence-specific DNA binding (GO:0000977); nucleus (GO:0005634); RNA polymerase II transcription regulator complex (GO:0090575)